Regulon: RutR4 regulon
Organism: Pseudomonas stutzeri A1501
Source: RegPrecise 3
Regulator type: Transcription factor
Regulation mode: repressor
Size: 7 genes in 2 operons
Method: comparative genomics reconstruction; positions are relative to the first gene's start codon
Biological process: Pyrimidine utilization
Effector: Uracil
Regulator family: TetR
Regulator locus tag: PST_3596
Regulog: RutR4 - Pseudomonadaceae

Regulated operons:
- rutA-rutB-rutC-rutD-rutE-rutF. Site: TTCGGACCAAATGGTCCACA at -157 (score 6). Genes: rutA (PST_3597): Pyrimidine oxygenase; rutB (PST_3598): Peroxyureidoacrylate / ureidoacrylate amido hydrolase; rutC (PST_3599): Aminoacrylate peracid reductase; rutD (PST_3600): Aminoacrylate hydrolase; rutE (PST_3601): 3-hydroxy propionic acid dehydrogenase; rutF (PST_3602): Flavin reductase.
- rutR4. Site: TGTGGACCATTTGGTCCGAA at -156 (score 6). Genes: rutR4 (PST_3596): Transcriptional regulator RutR of pyrimidine catabolism, TetR family.
